ModelSEED biochemistry: compounds

an 8-methoxyfurocoumarin (cpd39912): formula C12H3O4R5, charge 0; SMILES *c1oc2c(OC)c3oc(=O)c(*)c(*)c3c(*)c2c1*; synonyms 8-methoxyfuranocoumarins; 8-methoxyfurocoumarins; ChEBI 52028; reaction: S-Adenosyl-L-methionine + an 8-hydroxyfurocoumarin <=> S-Adenosyl-homocysteine + H+ + an 8-methoxyfurocoumarin (rxn49397)
a 5-hydroxyfurocoumarin (cpd39913): formula C11O4R5, charge -1; SMILES *c1oc2c(*)c3oc(=O)c(*)c(*)c3c([O-])c2c1*; synonyms 5-hydroxyfuranocoumarins; 5-hydroxyfurocoumarins; an 5-hydroxyfurocoumarin; ChEBI 52058; reaction: S-Adenosyl-L-methionine + a 5-hydroxyfurocoumarin <=> S-Adenosyl-homocysteine + 5-Methoxyfurocoumarins (rxn49232)
epi-cedrol (cpd39915): formula C15H26O, charge 0; SMILES C[C@@H]1CC[C@H]2C(C)(C)[C@H]3C[C@@]12CC[C@]3(C)O; InChIKey SVURIXNDRWRAFU-MIBAYGRRSA-N; synonyms (3R,3aS,6S,7R,8aS)-3,6,8,8-tetramethyloctahydro-1H-3a,7-methanoazulen-6-ol; 8-epicedrol; cedran-8-ol; ChEBI 52226; reaction: H2O + Farnesyldiphosphate <=> PPi + epi-cedrol (rxn49745)
a 7-O-hydroxy-flavonol (cpd39916): formula C15HO4R7, charge -2; SMILES *c1cc(-c2oc3c(*)c([O-])c(*)c(*)c3c(=O)c2[O-])c(*)c(*)c1*; synonyms 7-hydroxy-flavonols; ChEBI 52267; reaction: UDP-glucose + a 7-O-hydroxy-flavonol <=> UDP + a flavonol 7-O-beta-D-glucoside (rxn49529)
zymosterol ester (cpd39917): formula C28H43O2R, charge 0; SMILES *C(=O)O[C@H]1CC[C@]2(C)C3=C(CC[C@H]2C1)[C@@H]1CC[C@H]([C@H](C)CCC=C(C)C)[C@@]1(C)CC3; synonyms zymosterol esters; ChEBI 52322; reaction: Zymosterol + an acyl-CoA <=> CoA + zymosterol ester (rxn51396)
an episterol ester (cpd39923): formula C29H45O2R, charge 0; SMILES *C(=O)O[C@H]1CC[C@]2(C)C3CC[C@]4(C)[C@@H]([C@H](C)CCC(=C)C(C)C)CC[C@H]4C3=CC[C@H]2C1; synonyms episterol esters; ChEBI 52393; reaction: Episterol + an acyl-CoA <=> CoA + an episterol ester (rxn51397)
dehydroabietadienol (cpd39926): formula C20H30O, charge 0; SMILES CC(C)c1ccc2c(c1)CC[C@H]1[C@](C)(CO)CCC[C@]21C; InChIKey WSKGRAGZAQRSED-SLFFLAALSA-N; synonyms Dehydroabeityl alcohol; Dehydroabietinol; Dehydroabietol; [(1R,4aS,10aR)-7-isopropyl-1,4a-dimethyl-1,2,3,4,4a,9,10,10a-octahydrophenanthren-1-yl]methanol; abieta-8,11,13-trien-18-ol; ChEBI 52486; reaction: NADPH + O2 + H+ + dehydroabietadienol => 2 H2O + NADP + dehydroabietadienal (rxn49759)
O-acyltropine (cpd39931): formula C9H15NO2R, charge 1; SMILES *C(=O)O[C@H]1C[C@H]2CC[C@@H](C1)[NH+]2C; ChEBI 52656; reaction: Tropine + an acyl-CoA <=> CoA + O-acyltropine (rxn49688)
O-acylpseudotropine (cpd39932): formula C9H15NO2R, charge 1; SMILES *C(=O)O[C@@H]1C[C@H]2CC[C@@H](C1)[NH+]2C; ChEBI 52657; reaction: Pseudotropine + an acyl-CoA <=> CoA + O-acylpseudotropine (rxn49689)
alpha-D-glucosyl-(1->3)-D-mannopyranose (cpd39933): formula C12H22O11, charge 0; SMILES OC[C@H]1O[C@H](O[C@H]2[C@H](O)[C@@H](CO)OC(O)[C@H]2O)[C@H](O)[C@@H](O)[C@@H]1O; InChIKey QIGJYVCQYDKYDW-WVUQMAKNSA-N; synonyms 3-O-alpha-D-glucopyranosyl-D-mannopyranose; alpha-D-glucopyranosyl-(1->3)-D-mannopyranose; ChEBI 52996; reaction: H2O + N-{alpha-Glc-(1->3)-alpha-Man-(1->2)-alpha-Man-(1->2)-alpha-Man-(1->3)-[alpha-Man-(1->2)-alpha-Man-(1->3)-[alpha-Man-(1->2)-alpha-Man-(1->6)]-alpha-Man-(1->6)]-beta-Man-(1->4)-beta-GlcNAc-(1->4)-beta-GlcNAc}-L-asparaginyl-[protein] <=> alpha-D-glucosyl-(1->3)-D-mannopyranose + N(4)-{alpha-D-Man-(1->2)-alpha-D-Man-(1->3)-[alpha-D-Man-(1->2)-alpha-D-Man-(1->3)-[alpha-D-Man-(1->2)-alpha-D-Man-(1->6)]-alpha-D-Man-(1->6)]-beta-D-Man-(1->4)-beta-D-GlaNAc-(1->4)-beta-D-GlcNAc}-L-asparaginyl-[protein] (N-glucan mannose isomer 8A1,2,3B1,2) (rxn53769)
prostamide F2alpha (cpd39934): formula C22H39NO5, charge 0; SMILES CCCCC[C@H](O)/C=C/[C@@H]1[C@@H](C/C=C\CCCC(=O)NCCO)[C@@H](O)C[C@H]1O; InChIKey XCVCLIRZZCGEMU-WLOFLUCMSA-N; synonyms (5Z,9alpha,11alpha,13E,15S)-9,11,15-trihydroxy-N-(2-hydroxyethyl)prosta-5,13-dien-1-amide; N-(9S,11R,15S-trihydroxy-5Z,13E-prostadienoyl)-ethanolamine; PGF2alpha-EA; ChEBI 53081; reaction: trdox + prostamide F2alpha <=> thioredoxin-dithiol + prostamide H2 (rxn49767)
prostamide H2 (cpd39935): formula C22H37NO5, charge 0; SMILES CCCCC[C@H](O)/C=C/[C@@H]1[C@@H](C/C=C\CCCC(=O)NCCO)[C@@H]2C[C@H]1OO2; InChIKey GOUQZQORWGWEFM-WLOFLUCMSA-N; synonyms (5Z)-N-(2-hydroxyethyl)-7-{(1R,4S,5R,6R)-6-[(1E,3S)-3-hydroxyoct-1-en-1-yl]-2,3-dioxabicyclo[2.2.1]hept-5-yl}hept-5-enamide; (5Z,13E,15S)-9alpha,11alpha-epidioxy-15-hydroxy-N-(2-hydroxyethyl)prosta-5,13-dien-1-amide; prostaglandin H2 1-ethanolamide; MetaCyc CPD-22746; ChEBI 53082; reaction: trdox + prostamide F2alpha <=> thioredoxin-dithiol + prostamide H2 (rxn49767)
phyllocladan-16alpha-ol (cpd39936): formula C20H34O, charge 0; SMILES CC1(C)CCC[C@@]2(C)[C@H]1CC[C@]13C[C@H](CC[C@@H]12)[C@](C)(O)C3; InChIKey FZSRMADKTOBCNT-LOBZHTCKSA-N; synonyms (13alpha,16beta)-kauran-16-ol; ChEBI 53643; reaction: H2O + Copalyl diphosphate <=> PPi + phyllocladan-16alpha-ol (rxn49772)
dalpatein beta-D-apiofuranosyl-(1->6)-beta-D-glucopyranoside (cpd39940): formula C29H32O16, charge 0; SMILES COc1cc2c(=O)c(-c3cc4c(cc3OC)OCO4)coc2cc1O[C@@H]1O[C@H](CO[C@@H]2OC[C@](O)(CO)[C@H]2O)[C@@H](O)[C@H](O)[C@H]1O; InChIKey KAZTVTFKDLJVBH-PNJBZCJOSA-N; synonyms 6-methoxy-3-(6-methoxy-1,3-benzodioxol-5-yl)-4-oxo-4H-chromen-7-yl 2-O-[(2S,3R,4R)-3,4-dihydroxy-4-(hydroxymethyl)tetrahydrofuran-2-yl]-beta-D-glucopyranoside; 6-methoxy-3-(6-methoxy-1,3-benzodioxol-5-yl)-4-oxo-4H-chromen-7-yl 3-C-(hydroxymethyl)-beta-D-glycero-tetrofuranosyl-(1->2)-beta-D-glucopyranoside; ChEBI 55467; reaction: H2O + dalpatein beta-D-apiofuranosyl-(1->6)-beta-D-glucopyranoside <=> H+ + 6,2'-dimethoxy-4',5'-methylenedioxyisoflavone + beta-D-apiofuranosyl-(1->6)-D-glucopyranose (rxn51821)
dalnigrein beta-D-apiofuranosyl-(1->6)-beta-D-glucopyranoside (cpd39942): formula C30H36O16, charge 0; SMILES COc1cc(OC)c(-c2coc3cc(O[C@@H]4O[C@H](CO[C@@H]5OC[C@](O)(CO)[C@H]5O)[C@@H](O)[C@H](O)[C@H]4O)c(OC)cc3c2=O)cc1OC; InChIKey OBZQFWQGMXWKEI-VUYKUYEJSA-N; synonyms 6-methoxy-4-oxo-3-(2,4,5-trimethoxyphenyl)-4H-chromen-7-yl 3-C-(hydroxymethyl)-beta-D-glycero-tetrofuranosyl-(1->6)-beta-D-glucopyranoside; ChEBI 55550; reaction: H2O + dalnigrein beta-D-apiofuranosyl-(1->6)-beta-D-glucopyranoside <=> H+ + dalnigrein + beta-D-apiofuranosyl-(1->6)-D-glucopyranose (rxn49416)
2-methylbut-2-enoyl-CoA (cpd39943): formula C26H38N7O17P3S, charge -4; SMILES CC=C(C)C(=O)SCCNC(=O)CCNC(=O)[C@H](O)C(C)(C)COP(=O)([O-])OP(=O)([O-])OC[C@H]1O[C@@H](n2cnc3c(N)ncnc32)[C@H](O)[C@@H]1OP(=O)([O-])[O-]; InChIKey PMWATMXOQQZNBX-DJVIHCHSSA-J; synonyms 3'-phosphonatoadenosine 5'-[3-(3-hydroxy-2,2-dimethyl-4-{[3-({2-[(2-methylbut-2-enoyl)sulfanyl]ethyl}amino)-3-oxopropyl]amino}-4-oxobutyl) diphosphate]; ChEBI 57260; reaction: 2-Methylbutyryl-CoA + Sulfur-Acceptors <=> 2 H+ + Donor-H2 + 2-methylbut-2-enoyl-CoA (rxn48819)
2-(5-oxo-2,5-dihydrofuran-2-ylidene)acetate (cpd39944): formula C6H3O4, charge -1; SMILES O=C([O-])C=C1C=CC(=O)O1; InChIKey AYFXPGXAZMFWNH-UHFFFAOYSA-M; synonyms (5-oxofuran-2(5H)-ylidene)acetate; ChEBI 57263; reaction: H2O + 2-(5-oxo-2,5-dihydrofuran-2-ylidene)acetate <=> H+ + 4-oxohex-2-enedioate (rxn48753)
a 3-acylpyruvate (cpd39947): formula C4H2O4R, charge -1; SMILES *C(=O)CC(=O)C(=O)[O-]; synonyms 3-acylpyruvates; ChEBI 57278; reaction: H2O + a 3-acylpyruvate <=> Pyruvate + a carboxylate (rxn49246)
a (2R)-2-methylacyl-CoA (cpd39949): formula C24H35N7O17P3RS, charge -4; SMILES *[C@@H](C)C(=O)SCCNC(=O)CCNC(=O)[C@H](O)C(C)(C)COP(=O)([O-])OP(=O)([O-])OC[C@H]1O[C@@H](n2cnc3c(N)ncnc32)[C@H](O)[C@@H]1OP(=O)([O-])[O-]; ChEBI 57313; reaction: a (2S)-2-methylacyl-CoA <=> a (2R)-2-methylacyl-CoA (rxn48770)
a (2S)-2-methylacyl-CoA (cpd39950): formula C24H35N7O17P3RS, charge -4; SMILES *[C@H](C)C(=O)SCCNC(=O)CCNC(=O)[C@H](O)C(C)(C)COP(=O)([O-])OP(=O)([O-])OC[C@H]1O[C@@H](n2cnc3c(N)ncnc32)[C@H](O)[C@@H]1OP(=O)([O-])[O-]; ChEBI 57314; reaction: a (2S)-2-methylacyl-CoA <=> a (2R)-2-methylacyl-CoA (rxn48770)
a 3-oxo-fatty acyl-CoA (cpd39953): formula C24H33N7O18P3RS, charge -4; SMILES *C(=O)CC(=O)SCCNC(=O)CCNC(=O)[C@H](O)C(C)(C)COP(=O)([O-])OP(=O)([O-])OC[C@H]1O[C@@H](n2cnc3c(N)ncnc32)[C@H](O)[C@@H]1OP(=O)([O-])[O-]; synonyms 3-ketoacyl-CoA; 3-ketoacyl-coenzyme A; 3-oxoacyl-coenzyme A; ChEBI 57347; reaction: NADPH + H+ + a 3-oxo-fatty acyl-CoA <=> NADP + a 3-hydroxy-fatty acyl-CoA (rxn50235)
6-carboxyhex-2-enoyl-CoA (cpd39955): formula C28H39N7O19P3S, charge -5; SMILES CC(C)(COP(=O)([O-])OP(=O)([O-])OC[C@H]1O[C@@H](n2cnc3c(N)ncnc32)[C@H](O)[C@@H]1OP(=O)([O-])[O-])[C@@H](O)C(=O)NCCC(=O)NCCSC(=O)C=CCCCC(=O)[O-]; InChIKey JLSPXYVUFSDGNY-UYRKPTJQSA-I; synonyms 3'-phosphonatoadenosine 5'-{3-[(3R)-4-{[3-({2-[(6-carboxylatohex-2-enoyl)sulfanyl]ethyl}amino)-3-oxopropyl]amino}-3-hydroxy-2,2-dimethyl-4-oxobutyl] diphosphate}; ChEBI 57359; reaction: NADH + H+ + 6-carboxyhex-2-enoyl-CoA => NAD + Pimeloyl-CoA (rxn49292)
biotinyl-CoA (cpd39956): formula C31H46N9O18P3S2, charge -4; SMILES CC(C)(COP(=O)([O-])OP(=O)([O-])OC[C@H]1O[C@@H](n2cnc3c(N)ncnc32)[C@H](O)[C@@H]1OP(=O)([O-])[O-])[C@@H](O)C(=O)NCCC(=O)NCCSC(=O)CCCC[C@H]1SC[C@H]2NC(=O)N[C@H]21; InChIKey WNMONPKUDXWVKE-OLABLILRSA-J; synonyms 3'-phosphonatoadenosine 5'-(3-{(3R)-3-hydroxy-2,2-dimethyl-4-oxo-4-[(3-oxo-3-{[2-({5-[(3aR,4R,6aS)-2-oxohexahydro-1H-thieno[3,4-d]imidazol-4-yl]pentanoyl}sulfanyl)ethyl]amino}propyl)amino]butyl} diphosphate); ChEBI 57370; reaction: ATP + CoA + BIOT <=> PPi + AMP + biotinyl-CoA (rxn49293)
(2R,3Z)-phycocyanobilin (cpd39959): formula C33H36N4O6, charge -2; SMILES C/C=C1\C(=C\C2=NC(=C\c3[nH]c(/C=C4\NC(=O)C(CC)=C4C)c(C)c3CCC(=O)[O-])/C(CCC(=O)[O-])=C2C)NC(=O)[C@@H]1C; InChIKey XAVVMXGLKJSJDU-NSNBCYBJSA-L; synonyms (2R,3Z)-8,12-bis(2-carboxylatoethyl)-18-ethyl-3-ethylidene-2,7,13,17-tetramethyl-2,3-dihydrobilin-1,19(21H,24H)-dione; ChEBI 57437; reaction: (2R,3Z)-phycocyanobilin + 4 oxidized [2Fe-2S]-[ferredoxin] <=> 4 H+ + Biliverdin + 4 reduced [2Fe-2S]-[ferredoxin] (rxn48976)
(5Z,9E,14Z)-(8xi,11xi,12S)-8,11,12-trihydroxyicosa-5,9,14-trienoate (cpd39961): formula C20H33O5, charge -1; SMILES CCCCC/C=C\C[C@@H](O)C(O)/C=C/C(O)C/C=C\CCCC(=O)[O-]; InChIKey WPLPEZUSILBTGP-LTNYKQEOSA-M; synonyms (5Z,9E,12S,14Z)-8,11,12-trihydroxyicosa-5,9,14-trienoate; ChEBI 57448; reaction: H2O + Hepoxilin A3 <=> (5Z,9E,14Z)-(8xi,11xi,12S)-8,11,12-trihydroxyicosa-5,9,14-trienoate (rxn49084)
2-(hydroxyimino)propanoate (cpd39963): formula C3H4NO3, charge -1; SMILES CC(=NO)C(=O)[O-]; InChIKey MVGBKLTYYAYYGY-UHFFFAOYSA-M; ChEBI 57487; reaction: Acetone + 2-(hydroxyimino)propanoate <=> Pyruvate + Acetoxime (rxn48695)
an N-acyl-D-aspartate (cpd39965): formula C5H4NO5R, charge -2; SMILES *C(=O)N[C@H](CC(=O)[O-])C(=O)[O-]; ChEBI 57512; reaction: H2O + H+ + an N-acyl-D-aspartate <=> D-Aspartate + a carboxylate (rxn49198)
2-aryl-2-methylmalonate (cpd39968): formula C4H4O4R, charge -1; SMILES *C(C)(C(=O)[O-])C(=O)O; ChEBI 57542; reaction: H+ + 2-aryl-2-methylmalonate <=> CO2 + 2-arylpropionate (rxn49355)
dTDP-4-amino-4,6-dideoxy-D-glucose (cpd39970): formula C16H26N3O14P2, charge -1; SMILES Cc1cn([C@H]2C[C@H](O)[C@@H](COP(=O)([O-])OP(=O)([O-])OC3O[C@H](C)[C@@H]([NH3+])[C@H](O)[C@H]3O)O2)c(=O)[nH]c1=O; InChIKey UIVJXHWSIFBBCY-OZZQZGJZSA-M; synonyms dTDP-4-amino-4,6-dideoxy-D-glucose anion; thymidine 5'-[3-(4-azaniumyl-4,6-dideoxy-D-glucopyranosyl) diphosphate]; ChEBI 57582; reaction: 2-Oxoglutarate + dTDP-4-amino-4,6-dideoxy-D-glucose <=> L-Glutamate + dTDP-4-oxo-6-deoxy-D-glucose (rxn49255)
discadenine (cpd39971): formula C14H21N6O2, charge 1; SMILES CC(C)=CCN=c1[nH+]cn(CC[C@H]([NH3+])C(=O)[O-])c2[nH]cnc12; InChIKey VSABNZFZVFUZGA-JTQLQIEISA-O; synonyms (2S)-2-azaniumyl-4-{6-[(3-methylbut-2-en-1-yl)amino]-3H-purin-3-yl}butanoate; ChEBI 57585; reaction: S-Adenosyl-L-methionine + N6-Dimethylallyladenine <=> 5-Methylthioadenosine + discadenine (rxn49287)
2-benzylsuccinate (cpd39972): formula C11H10O4, charge -2; SMILES O=C([O-])CC(Cc1ccccc1)C(=O)[O-]; InChIKey GTOFKXZQQDSVFH-UHFFFAOYSA-L; synonyms 2-benzylbutanedioate; 2-benzylsuccinate dianion; ChEBI 57621; reaction: Fumarate + Toluol <=> 2-benzylsuccinate (rxn48616)